Type: protein
Organism: Homo sapiens

Targets:
- [this protein] increases the expression of ACACB by transcriptional regulation (indirect). PMID 33176151
- [this protein] increases the expression of ACOT2 by transcriptional regulation (indirect). PMID 33176151
- [this protein] increases the expression of ANKFY1 by transcriptional regulation (indirect). PMID 33176151
- [this protein] increases the expression of APOA4 by transcriptional regulation (indirect). PMID 33176151
- [this protein] increases the expression of ATP6V0E1 by transcriptional regulation (indirect). PMID 19556463
- [this protein] increases the expression of ATP6V1H by transcriptional regulation (indirect). PMID 19556463
- [this protein] increases the expression of BECN1 by transcriptional regulation. PMID 28552616
- [this protein] increases the expression of BLOC1S2 by transcriptional regulation (indirect). PMID 33176151
- [this protein] increases the expression of BLOC1S3 by transcriptional regulation (indirect). PMID 33176151
- [this protein] increases the expression of CALCOCO1 by transcriptional regulation (indirect). PMID 33176151
- [this protein] increases the expression of CD36 by transcriptional regulation (indirect). PMID 33176151
- [this protein] increases the expression of CLCN7 by transcriptional regulation (indirect). PMID 19556463
- [this protein] increases the expression of CTSA by transcriptional regulation. PMID 28552616
- [this protein] increases the expression of CTSD by transcriptional regulation (indirect). PMID 19556463
- [this protein] increases the expression of CTSF by transcriptional regulation (indirect). PMID 30145926
- [this protein] increases the expression of CYP17A1 by transcriptional regulation (indirect). PMID 33176151
- [this protein] increases the expression of CYP7A1 by transcriptional regulation (indirect). PMID 33176151
- [this protein] increases the expression of DRAM1 by transcriptional regulation (indirect). PMID 33176151
- [this protein] increases the expression of FABP3 by transcriptional regulation (indirect). PMID 32978159
- [this protein] increases the expression of FGF21 by transcriptional regulation (indirect). PMID 32978159
- [this protein] increases the expression of GALNS by transcriptional regulation (indirect). PMID 19556463
- [this protein] increases the expression of GBA by transcriptional regulation. PMID 28552616
- [this protein] increases the expression of GLA by transcriptional regulation (indirect). PMID 19556463
- [this protein] increases the expression of GNS by transcriptional regulation (indirect). PMID 19556463, PMID 32978159
- [this protein] increases the expression of GOLPH3L by transcriptional regulation (indirect). PMID 32978159
- [this protein] increases the expression of GUSB by transcriptional regulation. PMID 28552616
- [this protein] increases the expression of HEXA by transcriptional regulation (indirect). PMID 19556463
- [this protein] increases the expression of HPS3 by transcriptional regulation (indirect). PMID 32978159
- [this protein] increases the expression of HPS4 by transcriptional regulation (indirect). PMID 32978159
- [this protein] increases the expression of IL1B by transcriptional regulation (indirect). PMID 32978159
- [this protein] increases the expression of IL24 by transcriptional regulation (indirect). PMID 32978159
- [this protein] increases the expression of IL6R by transcriptional regulation (indirect). PMID 30145926
- [this protein] increases the expression of LAMP1 by transcriptional regulation. PMID 19556463, PMID 28552616
- [this protein] increases the expression of MAP1LC3B by transcriptional regulation. PMID 28552616
- [this protein] increases the expression of MOGAT2 by transcriptional regulation (indirect). PMID 30145926
- [this protein] increases the expression of MTM1 by transcriptional regulation (indirect). PMID 30145926
- [this protein] increases the expression of NAGLU by transcriptional regulation (indirect). PMID 19556463
- [this protein] increases the expression of NDUFA1 by transcriptional regulation (indirect). PMID 33176151
- [this protein] increases the expression of NDUFA13 by transcriptional regulation (indirect). PMID 33176151
- [this protein] increases the expression of NDUFA8 by transcriptional regulation (indirect). PMID 33176151
- [this protein] increases the expression of NDUFAF2 by transcriptional regulation (indirect). PMID 33176151
- [this protein] increases the expression of NDUFB10 by transcriptional regulation (indirect). PMID 33176151
- [this protein] increases the expression of NDUFS4 by transcriptional regulation (indirect). PMID 33176151
- [this protein] increases the expression of NEU1 by transcriptional regulation (indirect). PMID 19556463
- [this protein] increases the expression of PIP4P1 by transcriptional regulation (indirect). PMID 19556463
- [this protein] increases the expression of PPARA by transcriptional regulation (indirect). PMID 33176151
- [this protein] increases the expression of PPARG by transcriptional regulation (indirect). PMID 33176151
- [this protein] increases the expression of PPARGC1A by transcriptional regulation (indirect). PMID 33176151
- [this protein] increases the expression of PPM1D by transcriptional regulation. PMID 28552616
- [this protein] increases the expression of PPP1R15A by transcriptional regulation. PMID 32978159
- [this protein] increases the expression of PSAP by transcriptional regulation (indirect). PMID 19556463
- [this protein] increases the expression of SACM1L by transcriptional regulation (indirect). PMID 30145926
- [this protein] increases the expression of SGSH by transcriptional regulation (indirect). PMID 19556463
- [this protein] increases the expression of TBK1 by transcriptional regulation (indirect). PMID 30145926
- [this protein] increases the expression of TPP1 by transcriptional regulation (indirect). PMID 19556463
- [this protein] increases the expression of WDFY1 by transcriptional regulation (indirect). PMID 30145926
- [this protein] increases the expression of WDFY3 by transcriptional regulation (indirect). PMID 30145926

Regulator: TFEB
Identifier: P19484
Protein name: Transcription factor EB